phosphatidylserine dioctadecanoyl (cpd15557) in ModelSEED biochemistry

formula C42H80NO10P, charge -2, mass 789.0

BiGG ps180

Formed in:
- L-Serine + CDP-1,2-dioctadecanoylglycerol <=> CMP + 2 H+ + phosphatidylserine dioctadecanoyl (rxn09210, EC 2.7.8.8)
Consumed in:
- 2 H+ + phosphatidylserine dioctadecanoyl <=> CO2 + phosphatidylethanolamine dioctadecanoyl (rxn09202, EC 4.1.1.65)